# Cytosine permease (codB, UniProt P0AA82)

Organism: Escherichia coli K-12

## Function
Involved in nucleobase transmembrane transporter activity. Required for cytosine transport into the cell.

## Reactions it takes part in
codB cytosine transport protein => Cytosine permease